Gene expression profiles of p53 signaling pathway (hsa04115) in the bryostatin treated CD4+ T cells
Novel pathways of HIV latency reactivation revealed by integrated analysis of transcriptome and target profile of bryostatin. Bing-xiang Li, et al. Sci Rep. 2020;10:3511. PMC7044323, Figure 8

Gene expression profiles of p53 signaling pathway (hsa04115) in the bryostatin treated CD4+ T cells. The red and green colors represent the log2(FC) of the corresponding gene in p53 signaling pathway–.

Possible Homo sapiens genes, matched automatically to the figure's text: RPRM, ATM, ATR, MYC, GORAB, PERP, IGF1, PTEN, TP73
